A compound

Properties:
- Formula: C6H13NO5
- Exact mass: 179.0794
- Mol weight: 179.1711

Name of this compound: neo-Inosamine-2
KEGG compound C17578
Also called: 2L-2-Amino-2-deoxy-neo-inositol

Cross-references:
- PubChem: 96023923
- ChEBI: 81198
- NIKKAJI: J2.807.355K
